benzyloxycarbonylleucyl-leucyl-leucine aldehyde
Gallus gallus, Comparative Toxicogenomics Database, MeSH C072553

Interactions in context:
- benzyloxycarbonylleucyl-leucyl-leucine aldehyde inhibits the reaction [Mercuric Chloride results in decreased expression of ATF4 protein] (PMID 38325558)
- benzyloxycarbonylleucyl-leucyl-leucine aldehyde promotes the reaction [Mercuric Chloride results in increased ubiquitination of ATF4 protein] (PMID 38325558)
- benzyloxycarbonylleucyl-leucyl-leucine aldehyde inhibits the reaction [Caffeine results in decreased expression of GJA1 protein] (PMID 26304238)
- benzyloxycarbonylleucyl-leucyl-leucine aldehyde inhibits the reaction [Caffeine results in decreased expression of GJA5 protein] (PMID 26304238)
- benzyloxycarbonylleucyl-leucyl-leucine aldehyde inhibits the reaction [Caffeine results in decreased expression of GJC1 protein] (PMID 26304238)
- benzyloxycarbonylleucyl-leucyl-leucine aldehyde inhibits the reaction [Tetrachlorodibenzodioxin results in decreased expression of PPARGC1A protein] (PMID 20876576)

Effects on cell and tissue processes:
- benzyloxycarbonylleucyl-leucyl-leucine aldehyde inhibits the reaction [Caffeine results in decreased cardiac muscle cell contraction], in Embryo, Nonmammalian, Myocytes, Cardiac, Cells, Cultured (PMID 26304238)
